Category: Neurotransmitter:Sodium Symporter (NSS)
Organism: Homo sapiens
Source: TCDB, family

Members (20):
CLTRN, SLC6A1, SLC6A11, SLC6A12, SLC6A13, SLC6A14, SLC6A15, SLC6A16, SLC6A17, SLC6A18, SLC6A19, SLC6A2, SLC6A20, SLC6A3, SLC6A4, SLC6A5, SLC6A6, SLC6A7, SLC6A8, SLC6A9